EC 1.1.3.6: cholesterol oxidase (BRENDA) (part 9 of 11)
Reaction: cholesterol + O2 = cholest-5-en-3-one + H2O2

pI:
- 4.2 (isoelectric focusing, pH-gradient 3.5-10.0); gamma proteobacterium Y-134 [Isobe 2003a]
- 4.9 (isoelectric focusing with carrier ampholites pH 4-6, cholesterol oxidase II); Brevibacterium sterolicum [Fujishiro 2002]
- 5.7 (calculated from amino acid sequence); Rhodococcus sp. [Fernandez de Las Heras 2011]
- 5.96 (isoelectric focusing); Pseudomonas aeruginosa [Doukyu 2015]
- 7 (isoelectric fucusing, pH-gradient 3.5-10.0); gamma proteobacterium Y-134 [Isobe 2003b]
- 8.5 (calculated from amino acid sequence); Streptomyces virginiae [Li 2010]
- 9 (pI-value about 9.0, isoelectric focusing); Rhodococcus sp. [Ghasemian 2009]
- 9.5 (isoelectric focusing); Rhodococcus sp. [Kasabe 2015]

pH stability:
- 1-2 (purified recombinant enzyme, 30°C, 10% activity remaining after 30 min); Pseudomonas aeruginosa [Doukyu 2015]
- 10 (37°C, 3 h, enzyme retains about 60% of its initial activity); Castellaniella sp. [Devi 2020]
- 10 (60°C, 1 min, 25% loss of activity); Pseudomonas sp. [Lee 1989]
- 11 (purified recombinant enzyme, 30°C, 30 min, 70% activity remaining); Pseudomonas aeruginosa [Doukyu 2015]
- 3-11 (30°C, 1 h); Chromobacterium sp. [Doukyu 2009]
- 3-11 (30°C, 1 h, stable); Chromobacterium sp. DS-1 [Doukyu 2008]
- 4 (purified enzyme, 4°C for 48 h, 80% activity remaining); Bordetella sp. [Lin 2010]
- 4 (purified enzyme, loss of 80% activity); Rhodococcus sp. [Kasabe 2015]
- 4-10 (37°C, 30 min); Brevibacterium sterolicum [Doukyu 2009]
- 4-10 (37°C, 30 min, stable); Brevibacterium sterolicum [Uwajima 1974]
- 4-10 (4°C, 4 h); Streptomyces fradiae [Doukyu 2009]
- 4-11 (30°C, 1 h); Burkholderia cepacia [Doukyu 2009]
- 4-11 (60°C, 1 min); Pseudomonas sp. [Doukyu 2009]
- 4-12.5 (22°C, 1 h); Streptoverticillium cholesterolieum [Doukyu 2009]
- 4-8 (25°C, 20 h); Streptomyces sp. [Doukyu 2009]
- 4.5-10 (stable); Rhodococcus erythropolis [Doukyu 2020]
- 4.5-10.5 (ChoRII is stable. Shows higher stability than ChoRI even at pH 11 to 12); Rhodococcus erythropolis [Doukyu 2020]
- 5 (37°C, 3 h, enzyme retains about 60% of its initial activity); Castellaniella sp. [Devi 2020]
- 5 (most stable at, enzyme CO2); Bacillus sp. (in: Bacteria) [Rhee 2002]
- 5 (purified enzyme, 4°C for 48 h, completely stable); Bordetella sp. [Lin 2010]
- 5 (the enzyme retains 82.36% of its activity after 3 h and losing most of its activity (15.95%) after 24 h); Streptomyces aegyptia [El-Naggar 2017]
- 5-10 (37°C, 30 min, stable); Brevibacterium sterolicum [Uwajima 1974]
- 5-6.5 (60°C, 60 min, stable); gamma proteobacterium Y-134 [Isobe 2003a]
- 5-7 (stable at); Pleurotus ostreatus [Mahmoud 2007]
- 5-7.5 (60°C, 1 h); uncultured Gammaproteobacteria bacterium [Doukyu 2009]
- 5-8 (50°C, 1 h, stable); Brevibacterium sterolicum [Fujishiro 2002]
- 5-8 (60°C, 1 min, stable); Pseudomonas sp. [Lee 1989]
- 5-8.5 (60 min, more than 80% of the CHO-U activity remains); gamma proteobacterium Y-134 [Isobe 2003b]
- 5-9 (30°C, 1 h); Corynebacterium cholesterolicum [Doukyu 2009]
- 5.5-10 (purified recombinant enzyme, 30°C, 30 min, stable at); Pseudomonas aeruginosa [Doukyu 2015]
- 5.5-9 (good pH stability over the pH range of 5.0-9.0); Pimelobacter simplex [Qin 2017b]
- 6 (37°C, 3 h, enzyme retains 76.7% of its initial activity); Castellaniella sp. [Devi 2020]
- 6 (most stable at); Bacillus sp. (in: Bacteria) [Rhee 2002]
- 6-10 (30°C, 2 h, stable); Pimelobacter simplex [Liu 1988]
- 6-10 (purified enzyme, 4°C for 48 h, 80% activity remaining); Bordetella sp. [Lin 2010]
- 6-8.5 (purified enzyme, completely stable at); Rhodococcus sp. [Kasabe 2015]
- 7 (37°C, 3 h, enzyme retains about 85% of its initial activity); Castellaniella sp. [Devi 2020]
- 7 (stable at); Streptomyces rimosus [Srivastava 2018]
- 7 (the remaining activity is 86.96% and 54.48% after 3 h and 24 h); Streptomyces aegyptia [El-Naggar 2017]
- 7.5 (60°C, 60 min, about 10% loss of activity); gamma proteobacterium Y-134 [Isobe 2003a]
- 8 (37°C, 3 h, enzyme retains 86% of its initial activity); Castellaniella sp. [Devi 2020]
- 8 (60°C, 60 min, about 40% loss of activity); gamma proteobacterium Y-134 [Isobe 2003a]
- 9 (37°C, 3 h, enzyme retains about 75% of its initial activity); Castellaniella sp. [Devi 2020]
- 9.5 (purified enzyme, loss of 85% activity); Rhodococcus sp. [Kasabe 2015]

Thermal stability:
- 138.5 °C (Tm-value, enzyme immobilized and encapsulated as Cu-COD hybrid nanoflowers); Brevibacterium sp. DGCDC-82 [Hao 2019]
- 30-40 °C (purified enzyme, stable at); Bordetella sp. [Lin 2010]
- 30-50 °C (30 min, stable); Rhodococcus erythropolis [Doukyu 2020]
- 30-60 °C (30 min, stable); Rhodococcus erythropolis [Doukyu 2020]
- 37 °C (half-life: 8 h); Castellaniella sp. [Devi 2020]
- 37 °C (purified enzyme, half-life is about 2 h); Bacillus subtilis [Kumari 2016]
- 4-50 °C (strain ST-200, 27% activity lost after incubation at 60°C, complete loss of activity at 70°C); Pseudomonas sp. [Doukyu 1998]
- 4-65 °C (purified enzyme, stable at); Streptomyces parvus [Praveen 2011]
- 4-65 °C (purified recombinant enzyme, pH 7.0, 30 min, stable at); Pseudomonas aeruginosa [Doukyu 2015]
- 40 °C (half-life: 7 h); Castellaniella sp. [Devi 2020]
- 40 °C (stable at); Streptomyces rimosus [Srivastava 2018]
- 40-50 °C (purified enzyme, about 80% reduction of activity after 100 days); Rhodococcus sp. [Kasabe 2015]
- 40-60 °C (the enzyme is stable below 40°C without obvious inactivation after 6 h of incubation. When the temperature exceeds 50°C, the ChoL activity rapidly decreases. The enzyme retains approximately 40% of its initial activity after incubation for 6 h at 50°C and 17% after incubation for 1 h at 60°C); Streptomyces virginiae [Li 2010]
- 45-55 °C (after 1 h of incubation, more than 70 and 50% of activity remains at 45 and 55°C, respectively); Rhodococcus sp. [Ghasemian 2009]
- 50 °C (240 min, enzyme retains 99% of its activity); Chromobacterium sp. DS-1 [Doukyu 2008]
- 50 °C (30 min, 25% residual activity); Pimelobacter simplex [Qin 2017b]
- 50 °C (60 h, about 25% loss of activity); Nocardia rhodochrous [Cheetham 1982]
- 50 °C (60 min, stable); Pleurotus ostreatus [Mahmoud 2007]
- 50 °C (half-life: 156.25 min. 63.86% of the initial activity is retained by the enzyme after 20 min of incubation at 50 °C); Streptomyces aegyptia [El-Naggar 2017]
- 50 °C (half-life: 3 h); Castellaniella sp. [Devi 2020]
- 50 °C (pH 7.0, 1 h, 10% loss of activity); Brevibacterium sterolicum [Fujishiro 2002]
- 50 °C (pH 7.0, 30 min, stable); Brevibacterium sterolicum [Uwajima 1974]
- 50 °C (purified enzyme, 90% or 80% activity remaining after 1 h or 2 h, respectively); Bordetella sp. [Lin 2010]
- 50-60 °C (96% activity after 30 min at 50°C, 6% activity after 30 min at 60°C); Corynebacterium cholesterolicum [Doukyu 2009]
- 55 °C (less than 50% activity after 15 min at 55°C); Streptomyces sp. [Doukyu 2009]
- 55 °C (purified enzyme, 30 min, 68% activity remaining); Streptomyces parvus [Praveen 2011]
- 55 °C (tetraethylorthosilicate sol-gel/ChEt/ChOx (cholesterol esterase (ChEt) and cholesterol oxidase (ChOx) immobilized onto tetraethylorthosilicate derived sol-gel film) reveal thermal stability up to 55°C); Pseudomonas sp. [Singh 2007]
- 60 °C (1 h, about 10% loss of activity, enzyme CO1); Bacillus sp. (in: Bacteria) [Rhee 2002]
- 60 °C (1 h, about 10% loss of activity, enzyme CO2); Bacillus sp. (in: Bacteria) [Rhee 2002]
- 60 °C (10 min, stable up to); Streptomyces sp. AKHSS [Alapati 2020]
- 60 °C (240 min, enzyme retains 87% of its activity); Chromobacterium sp. DS-1 [Doukyu 2008]
- 60 °C (50% loss of activity after 10 min); Mycobacterium sp. [Stadman 1953]
- 60 °C (half-life: 107.27 min); Streptomyces aegyptia [El-Naggar 2017]
- 60 °C (half-lives of S103T, V121A, R135H, V145E mutants and wild-type: 11.3, 12.2, 11.0, 24.1 and 7.8 min respectively, half-lives of S103T/V145A double mutants and S103T/V145A/V121A triple mutants: 32.4 and 52.2 min respectively); Streptomyces sp. [Nishiya 1997]
- 60 °C (pH 6.0, 7 h, approximately 65% loss of activity of CHO-U); gamma proteobacterium Y-134 [Isobe 2003b]
- 60 °C (pH 7.0, 1 h, 82% loss of activity); Brevibacterium sterolicum [Fujishiro 2002]
- 60 °C (pH 7.0, 30 min, 19% loss of activity); Brevibacterium sterolicum [Uwajima 1974]
- 60 °C (pH 7.0, 60 min, about 10% loss of activity); gamma proteobacterium Y-134 [Isobe 2003a]
- 60 °C (purified enzyme, 20% activity remaining after 2 h); Bordetella sp. [Lin 2010]
- 60 °C (purified enzyme, 30 min, 66% activity remaining); Streptomyces parvus [Praveen 2011]
- 60-70 °C (purified enzyme, activity s reduced to 85% and 48% after 10 days and is rapidly reduced during further incubation); Rhodococcus sp. [Kasabe 2015]
- 60-85 °C (the enzyme retains more than 90% of its original activity after incubation for 240 min at 60°C, 90% activity after 1 h at 80°C, and 80% activity after 30 min at 85°C); Chromobacterium sp. [Doukyu 2009]
- 60.5 °C (Tm-value, soluble enzyme); Brevibacterium sp. DGCDC-82 [Hao 2019]
- 65 °C (purified enzyme, 30 min, 46% activity remaining); Streptomyces parvus [Praveen 2011]
- 70 °C (10% activity after 1 h at 70°C); Streptomyces fradiae [Doukyu 2009]
- 70 °C (20% activity lost after incubation for 30 min); Burkholderia cepacia [Doukyu 2001]
- 70 °C (30 min, 15% loss of activity); Pseudomonas sp. [Lee 1989]
- 70 °C (5 min, no loss of activity); Pseudomonas sp. [Lee 1989]
- 70 °C (half-life: 81.82 min); Streptomyces aegyptia [El-Naggar 2017]
- 70 °C (pH 6.0, 1 h, 40% loss of activity of CHO-U); gamma proteobacterium Y-134 [Isobe 2003b]
- 70 °C (pH 7, 30 min, about 94% loss of activity); Brevibacterium sterolicum [Uwajima 1974]
- 70 °C (pH 7.0, 10 min, about 55% loss of activity); gamma proteobacterium Y-134 [Isobe 2003a]
- 70 °C (purified recombinant enzyme, pH 7.0, 30 min, 90% activity remaining); Pseudomonas aeruginosa [Doukyu 2015]
- 70-80 °C (70% activity after 30 min at 70°C, complete loss of activity after 30 min at 80°C); Pseudomonas sp. [Doukyu 2009]
- 70-80 °C (70% residual activity after 30 min at 70°C, complete loss of activity after 30 min at 80°C); Burkholderia cepacia [Doukyu 2009]
- 75 °C (purified enzyme, 30 min, 14% activity remaining); Streptomyces parvus [Praveen 2011]
- 75-80 °C (purified recombinant enzyme, pH 7.0, 30 min, inactivation); Pseudomonas aeruginosa [Doukyu 2015]
- 80 °C (5 min, about 70% loss of activity); Nocardia rhodochrous [Cheetham 1982]
- 80 °C (60 min, the enzyme retains 90% of its activity); Chromobacterium sp. DS-1 [Doukyu 2008]
- 80 °C (half-life: 80.33 min); Streptomyces aegyptia [El-Naggar 2017]
- 85 °C (30 min, 20% loss of activity); Chromobacterium sp. DS-1 [Doukyu 2008]
- 90 °C (30 min, 72% loss of activity); Chromobacterium sp. DS-1 [Doukyu 2008]

Stability:
- 65% activity remains after 24 h at 25°C in 50 mM potassium phosphate, pH 7.5, enzyme is completely stable for 300 min in the presence of 1% propan-2-ol and 1% thesit as well as in the presence of 10% propan-2-ol and 8% thesit; Streptomyces hygroscopicus, Brevibacterium sterolicum [Pollegioni 1999a]
- after being reused six times, the enzyme immobilized on polyacrylonitrile hollow fibers retains more than 80% of its activity; Pseudomonas sp. [Lin 2003]
- bile salts stabilize; Pseudomonas sp. [Cheillan 1989]
- long-chain primary alcohols stabilize; Schizophyllum commune [Abe 1983]
- purified enzyme, 80% residual activity with 20% NaCl (3.42 M) and 83% relative activity with 12% NaCl (2.05 M) concentration. The enzyme is stable in presence of chemical reagents (NaN3, EDTA), detergents (Tween-80, Tween-20, Triton X-100, sodium cholate); Rhodococcus sp. [Kasabe 2015]
- SDS, 0.2 mM, stabilizes; Schizophyllum commune [Abe 1983]
- stable in nonionic detergents over a wide range. More than 90% of activity remains after 60 min at 60°C, at concentrations of 0.1% and 0.5% of emulgen A-60, Triton X-100, Triton X-405 or sodium cholate; gamma proteobacterium Y-134 [Isobe 2003b]
- stable in nonionic detergents over a wide range. More than 90% of activity remains after 60 min at 60°C, pH 7.0, at concentrations of 0.1% Emulgen A-60, Triton X-100, Triton X-405 or sodium cholate; gamma proteobacterium Y-134 [Isobe 2003a]
- the ChOx-immobilized silk mat maintains its initial activity till the fourth successive measurement and retains about 50% of its initial activity at the end of 25 measurements; Pseudomonas fluorescens [Saxena 2010]
- thermostability of the enzyme immobilized and encapsulated as Cu-COD hybrid nanoflowers is significantly enhanced; Brevibacterium sp. DGCDC-82 [Hao 2019]

Storage:
- 0-5°C, crystallized enzyme in lyophilized state, in the dark, stable for at least 10 months; Brevibacterium sterolicum [Uwajima 1974]
- 30°C, purified enzyme, completely stable for 60 days, 24% reduction after 70 days, 60% reduction after 100 days; Rhodococcus sp. [Kasabe 2015]
- 4-8°C, purified native enzyme, the enzyme maintains approximately 36% and 58.5% of its activity after 18 days of storage; Enterococcus hirae [Yehia 2015]
- 4°C, ChOx-immobilized silk mat, when the measurements are made at 3 days interval the immobilized ChOx can retain about 50% of its original activity after 45 days of storage and when the same carried out with 7 days interval, about 70% of its original activity is retained till 60 days; Pseudomonas fluorescens [Saxena 2010]
- 4°C, enzyme immobilized on polyacrylonitrile hollow fibers retains 80% of its activity after 15 days, native enzym retains about 55% of its activity after 15 days; Pseudomonas sp. [Lin 2003]
- 4°C, purified enzyme, completely stable for 60 days, 24% reduction after 70 days, 60% reduction after 100 days; Rhodococcus sp. [Kasabe 2015]
- 95°C, purified natie enzyme, the enzyme loses activity by gradual thermal treatment, but it maintains 58.5% activity at 95°C after 2 h; Enterococcus hirae [Yehia 2015]

Organic solvents:
- the enzyme shows moderate stability towards all organic solvents except acetone, benzene and chloroform. The activity increases in presence of isopropanol and ethanol; Streptomyces sp. [Niwas 2013]
- Acetone (37°C, 24 h, 1 ml organic solvent added to 2 ml culture filtrate, 90% loss of activity); Chromobacterium sp. DS-1 [Doukyu 2008]
- Acetone (6% activity remaining, pH 7.0, 37°C, 24 h, with mechanical shaking); Bordetella sp. [Lin 2010]
- Acetone (in a ratio 1:2 with enzyme solution, pH 7.0, 37°C, 24 h, 2% activity remaining); Pseudomonas aeruginosa [Doukyu 2015]
- Acetone (the enzyme is unstable in 50% (v/v) acetone); Chromobacterium sp. [Doukyu 2009]
- Acetone (the enzyme remains stable after incubation in 50% (v/v) for 24 h at 37°C); Chromobacterium sp. [Doukyu 2009]
- Acetone (well tolerated); Castellaniella sp. [Devi 2020]
- benzene (127% activity remaining, pH 7.0, 37°C, 24 h, with mechanical shaking); Bordetella sp. [Lin 2010]
- benzene (37°C, 24 h, 1 ml organic solvent added to 2 ml culture filtrate, stable); Chromobacterium sp. DS-1 [Doukyu 2008]
- benzene (stable in presence of); Rhodococcus sp. [Kasabe 2015]
- benzene (well tolerated); Castellaniella sp. [Devi 2020]
- Butanol (37°C, 24 h, 1 ml organic solvent added to 2 ml culture filtrate, stable); Chromobacterium sp. DS-1 [Doukyu 2008]
- Butanol (77% activity remaining, pH 7.0, 37°C, 24 h, with mechanical shaking); Bordetella sp. [Lin 2010]
- Butanol (stable in presence of); Rhodococcus sp. [Kasabe 2015]
- Butanol (the enzyme remains stable after incubation in 50% (v/v) for 24 h at 37°C); Chromobacterium sp. [Doukyu 2009]
- chloroform (37°C, 24 h, 1 ml organic solvent added to 2 ml culture filtrate, stable); Chromobacterium sp. DS-1 [Doukyu 2008]
- chloroform (96% activity remaining, pH 7.0, 37°C, 24 h, with mechanical shaking); Bordetella sp. [Lin 2010]
- chloroform (in a ratio 1:2 with enzyme solution, pH 7.0, 37°C, 24 h, 89% activity remaining); Pseudomonas aeruginosa [Doukyu 2015]
- chloroform (stable in presence of); Rhodococcus sp. [Kasabe 2015]
- chloroform (well tolerated); Castellaniella sp. [Devi 2020]
- cyclohexane (119% activity remaining, pH 7.0, 37°C, 24 h, with mechanical shaking); Bordetella sp. [Lin 2010]
- cyclooctane (37°C, 24 h, 1 ml organic solvent added to 2 ml culture filtrate, stable); Chromobacterium sp. DS-1 [Doukyu 2008]
- cyclooctane (in a ratio 1:2 with enzyme solution, pH 7.0, 37°C, 24 h, 108% activity remaining); Pseudomonas aeruginosa [Doukyu 2015]
- dimethyl sulfoxide (37°C, 24 h, 1 ml organic solvent added to 2 ml culture filtrate, stable); Chromobacterium sp. DS-1 [Doukyu 2008]
- dimethyl sulfoxide (88% activity remaining, pH 7.0, 37°C, 24 h, with mechanical shaking); Bordetella sp. [Lin 2010]
- dimethyl sulfoxide (stable in presence of); Rhodococcus sp. [Kasabe 2015]
- dimethyl sulfoxide (well tolerated); Castellaniella sp. [Devi 2020]
- DMSO (the enzyme remains stable after incubation in 50% (v/v) for 24 h at 37°C); Chromobacterium sp. [Doukyu 2009]
- Emal 20CM (stable and partially or slightly activated in the presence of 0.5% (w/v) detergent); Rhodococcus erythropolis [Doukyu 2020]
- Emal 20CM (the enzyme is relatively tolerant to treatment with Emal 20CM even at 60°C); Chromobacterium sp. [Doukyu 2009]
- Ethanol (37°C, 24 h, 1 ml organic solvent added to 2 ml culture filtrate, stable); Chromobacterium sp. DS-1 [Doukyu 2008]
- Ethanol (5% activity remaining, pH 7.0, 37°C, 24 h, with mechanical shaking); Bordetella sp. [Lin 2010]
- Ethanol (in a ratio 1:2 with enzyme solution, pH 7.0, 37°C, 24 h, 31% activity remaining); Pseudomonas aeruginosa [Doukyu 2015]
- Ethanol (stable in presence of); Rhodococcus sp. [Kasabe 2015]
- Ethanol (the enzyme remains stable after incubation in 50% (v/v) for 24 h at 37°C); Chromobacterium sp. [Doukyu 2009]
- Ethyl acetate (37°C, 24 h, 1 ml organic solvent added to 2 ml culture filtrate, stable); Chromobacterium sp. DS-1 [Doukyu 2008]
- Ethyl acetate (93% activity remaining, pH 7.0, 37°C, 24 h, with mechanical shaking); Bordetella sp. [Lin 2010]
- Ethyl acetate (stable in presence of); Rhodococcus sp. [Kasabe 2015]
- Ethyl acetate (the enzyme remains stable after incubation in 50% (v/v) for 24 h at 37°C); Chromobacterium sp. [Doukyu 2009]
- isopropanol (37°C, 24 h, 1 ml organic solvent added to 2 ml culture filtrate, stable); Chromobacterium sp. DS-1 [Doukyu 2008]
- isopropanol (in a ratio 1:2 with enzyme solution, pH 7.0, 37°C, 24 h, 6% activity remaining); Pseudomonas aeruginosa [Doukyu 2015]
- isopropanol (stable in presence of); Rhodococcus sp. [Kasabe 2015]
- isopropanol (the enzyme remains stable after incubation in 50% (v/v) for 24 h at 37°C); Chromobacterium sp. [Doukyu 2009]
- Methanol (37°C, 24 h, 1 ml organic solvent added to 2 ml culture filtrate, stable); Chromobacterium sp. DS-1 [Doukyu 2008]
- Methanol (4% activity remaining, pH 7.0, 37°C, 24 h, with mechanical shaking); Bordetella sp. [Lin 2010]
- Methanol (in a ratio 1:2 with enzyme solution, pH 7.0, 37°C, 24 h, 65% activity remaining); Pseudomonas aeruginosa [Doukyu 2015]
- Methanol (stable in presence of); Rhodococcus sp. [Kasabe 2015]
- Methanol (the enzyme remains stable after incubation in 50% (v/v) for 24 h at 37°C); Chromobacterium sp. [Doukyu 2009]
- Methanol (well tolerated); Castellaniella sp. [Devi 2020]
- n-Butanol (well tolerated); Castellaniella sp. [Devi 2020]
- p-xylene (37°C, 24 h, 1 ml organic solvent added to 2 ml culture filtrate, stable); Chromobacterium sp. DS-1 [Doukyu 2008]
- p-xylene (in a ratio 1:2 with enzyme solution, pH 7.0, 37°C, 24 h, 102% activity remaining); Pseudomonas aeruginosa [Doukyu 2015]
- propan-2-ol (the activity of the enzyme is rapidly inactivated in the presence of 30% (v/v) propan-2-ol at 25°C); Brevibacterium sterolicum [Doukyu 2009]
- sarcosyl (stable and partially or slightly activated in the presence of 0.5% (w/v) detergent); Rhodococcus erythropolis [Doukyu 2020]
- SDS (the enzyme is relatively tolerant to treatment with SDS after incubation for 1 h at 30°C); Chromobacterium sp. [Doukyu 2009]
- sodium cholate (stable and partially or slightly activated in the presence of 0.5% (w/v) detergent); Rhodococcus erythropolis [Doukyu 2020]
- sodium cholate (the enzyme is stable at 50% (v/v) sodium cholate after incubation for 1 h at 30°C); Nocardia sp. [Doukyu 2009]
- sodium cholate (the enzyme is stable in sodium cholate after incubation for 1 h at 30°C); Rhodococcus erythropolis [Doukyu 2009]
- sodium cholate (the enzyme retains more than 80% of its original activity in 0.5% (v/v) sodium cholate after incubation for 1 h at 60°C); uncultured Gammaproteobacteria bacterium [Doukyu 2009]
- sodium dodecyl sarcosinate (the enzyme is relatively tolerant to treatment with sodium dodecyl sarcosinate even at 60°C); Chromobacterium sp. [Doukyu 2009]
- sodium laurylbenzenesulfonate (the enzyme is relatively tolerant to treatment with sodium laurylbenzenesulfonate after incubation for 1 h at 30°C); Chromobacterium sp. [Doukyu 2009]
- sodium polyoxyethylene alkyl ether sulfate (the enzyme is stable at 50% (v/v) sodium polyoxyethylene alkyl ether sulfate after incubation for 1 h at 30°C); Nocardia sp. [Doukyu 2009]
- sodium polyoxyethylene alkyl ether sulfate (the enzyme is stable in sodium polyoxyethylene alkyl ether sulfate after incubation for 1 h at 30°C); Rhodococcus erythropolis [Doukyu 2009]
- toluene (37°C, 24 h, 1 ml organic solvent added to 2 ml culture filtrate, stable); Chromobacterium sp. DS-1 [Doukyu 2008]
- toluene (in a ratio 1:2 with enzyme solution, pH 7.0, 37°C, 24 h, 112% activity remaining); Pseudomonas aeruginosa [Doukyu 2015]
- toluene (stable in presence of); Rhodococcus sp. [Kasabe 2015]
- toluene (well tolerated); Castellaniella sp. [Devi 2020]
- Triton X-100 (stable and partially or slightly activated in the presence of 0.5% (w/v) detergent); Rhodococcus erythropolis [Doukyu 2020]
- Triton X-100 (the enzyme is stable at 50% (v/v) Triton X-100 after incubation for 1 h at 30°C); Nocardia sp. [Doukyu 2009]
- Triton X-100 (the enzyme is stable in Triton X-100 after incubation for 1 h at 30°C); Rhodococcus erythropolis [Doukyu 2009]
- Triton X-405 (stable and partially or slightly activated in the presence of 0.5% (w/v) detergent); Rhodococcus erythropolis [Doukyu 2020]
- Triton X-405 (the enzyme is stable at 50% (v/v) Triton X-405 after incubation for 1 h at 30°C); Nocardia sp. [Doukyu 2009]
- Triton X-405 (the enzyme is stable in Triton X-405 after incubation for 1 h at 30°C); Rhodococcus erythropolis [Doukyu 2009]
- Triton X-405 (the enzyme retains more than 80% of its original activity in 0.5% (v/v) Triton X-405 after incubation for 1 h at 60°C); uncultured Gammaproteobacteria bacterium [Doukyu 2009]
- Tween 20 (stable and partially or slightly activated in the presence of 0.5% (w/v) detergent); Rhodococcus erythropolis [Doukyu 2020]
- Tween 20 (the enzyme is stable at 50% (v/v) Tween 20 after incubation for 1 h at 30°C); Nocardia sp. [Doukyu 2009]
- Tween 20 (the enzyme is stable in Tween 20 after incubation for 1 h at 30°C); Rhodococcus erythropolis [Doukyu 2009]
- urea (the apoprotein of the mutant H69A lacks the characteristic tertiary structure of the holoprotein and displays larger hydrophobic surfaces. Its urea-induced unfolding does not occur by a simple two-state mechanism and is largely nonreversible. Minor alterations in the flavin binding region are evident between the native and the refolded proteins, and are likely responsible for the low refolding yield observed); Brevibacterium sterolicum [Caldinelli 2008]
- xylene (93% the activity remaining, pH 7.0, 37°C, 24 h, with mechanical shaking); Bordetella sp. [Lin 2010]

References:
[Cheetham 1982] Cheetham, P.S.J.; Dunnill, P.; Lilly, M.D. The characterization and interconversion of three forms of cholesterol oxidase extracted from Nocardia rhodochrous (1982), Biochem. J., 201, 515-521.
[Uwajima 1974] Uwajima, T.; Yagi, H.; Terado, O. Properties of crystalline 3beta-hydroxysteroid oxidase of Brevibacterium sterolicum (1974), Agric. Biol. Chem., 38, 1149-1156.
[Abe 1983] Abe, T.; Nihira, T.; Tanaka, A.; Fukui, S. Influence of long-chain primary alcohols on cholesterol oxidase from Schizophyllum commune (1983), Biochim. Biophys. Acta, 749, 69-76.
[Liu 1988] Liu, W.H.; Meng, M.H.; Chen, K.S. Purification and some properties of cholesterol oxidases produced by an inducible and a constitutive mutant of Arthrobacter simplex (1988), Agric. Biol. Chem., 52, 413-418.
[Lee 1989] Lee, S.; Rhee, H.; Tae, W.; Shin, J.; Park, B. Purification and characterization of cholesterol oxidase from Pseudomonas sp. and taxonomic study of the strain (1989), Appl. Microbiol. Biotechnol., 31, 542-546.
[Cheillan 1989] Cheillan, F.; Lafont, H.; Termine, E.; Fernandez, F.; Sauve, P.; Lesgards, G. Molecular characteristics of the cholesterol oxidase and factors influencing its activity (1989), Biochim. Biophys. Acta, 999, 233-238.
[Stadman 1953] Stadman, T.C.; Cherkes, A.; Anfinsen, C.B. Studies on the microbiological degradation of cholesterol (1953), J. Biol. Chem., 206, 511-523.
[Nishiya 1997] Nishiya, Y.; Harada, N.; Teshima, S-i.; Yamahita, M.; Fuji, I.; Hirayama, N.; Murooka, Y. Improvement of thermal stability of Streptomyces cholesterol oxidase by random mutagenesis and a structural interpretation (1997), Protein Eng., 10, 231-235.
[Pollegioni 1999a] Pollegioni, L.; Gadda, G.; Ambrosius, D.; Ghisla, S.; Pilone, M.S. Cholesterol oxidase from Streptomyces hycroscopicus and Brevibacterium sterolicum: effect of surfactants and organic solvents on activity (1999), Biotechnol. Appl. Biochem., 30, 27-33.
[Doukyu 2001] Doukyu, N.; Aono, R. Cloning, sequence analysis and expression of a gene encoding an organic solvent- and detergent-tolerant cholesterol oxidase of Burkholderia cepacia strain ST-200 (2001), Appl. Microbiol. Biotechnol., 57, 146-152.
[Doukyu 1998] Doukyu, N.; Aono, R. Purification of extracellular cholesterol oxidase with high activity in the presence of organic solvents from Pseudomonas sp. strain ST-200 (1998), Appl. Environ. Microbiol., 64, 1929-1932.
[Rhee 2002] Rhee, C.H.; Kim, K.P.; Park, H.D. Two novel extracellular cholesterol oxidases of Bacillus sp. isolated from fermented flatfish (2002), Biotechnol. Lett., 24, 1385-1389.
[Lin 2003] Lin, C.C.; Yang, M.C. Cholesterol oxidation using hollow fiber dialyzer immobilized with cholesterol oxidase: preparation and properties (2003), Biotechnol. Prog., 19, 361-364.
[Fujishiro 2002] Fujishiro, K.; Uchida, H.; Shimokawa, K.; Nakano, M.; Sano, F.; Ohta, T.; Kayahara, N.; Aisaka, K.; Uwajima, T. Purification and properties of a new Brevibacterium sterolicum cholesterol oxidase produced by E. coli MM294/pnH10 (2002), FEMS Microbiol. Lett., 215, 243-248.
[Isobe 2003a] Isobe, K.; Shoji, K.; Nakanishi, Y.; Yokoe, M.; Wakao, N. Purification and some properties of cholesterol oxidase stable in detergents from gamma-Proteobacterium Y-134 (2003), J. Biosci. Bioeng., 95, 257-263.
[Isobe 2003b] Isobe, K.; Mori, N.; Wakao, N. The second cholesterol oxidase produced by gamma-Proteobacterium Y-134 (2003), J. Biosci. Bioeng., 96, 257-261.
[Singh 2007] Singh, S.; Singhal, R.; Malhotra, B.D. Immobilization of cholesterol esterase and cholesterol oxidase onto sol-gel films for application to cholesterol biosensor (2007), Anal. Chim. Acta, 582, 335-343.
[Mahmoud 2007] Mahmoud, A.E.; Abdou, H.M.; Jwanny, E.W. Extracellular Pleurotus ostreatus cholesterol oxidase. Purification and characterization (2007), Adv. Food Sci., 29, 12-20.
[Doukyu 2008] Doukyu, N.; Shibata, K.; Ogino, H.; Sagermann, M. Purification and characterization of Chromobacterium sp. DS-1 cholesterol oxidase with thermal, organic solvent, and detergent tolerance (2008), Appl. Microbiol. Biotechnol., 80, 59-70.
[Caldinelli 2008] Caldinelli, L.; Iametti, S.; Barbiroli, A.; Fessas, D.; Bonomi, F.; Piubelli, L.; Molla, G.; Pollegioni, L. Relevance of the flavin binding to the stability and folding of engineered cholesterol oxidase containing noncovalently bound FAD (2008), Protein Sci., 17, 409-419.
[Saxena 2010] Saxena, U.; Goswami, P. Silk mat as bio-matrix for the immobilization of cholesterol oxidase (2010), Appl. Biochem. Biotechnol., 162, 1122-1131.
[Doukyu 2009] Doukyu, N. Characteristics and biotechnological applications of microbial cholesterol oxidases (2009), Appl. Microbiol. Biotechnol., 83, 825-837.
[Li 2010] Li, B.; Wang, W.; Wang, F.; Wei, D. Cholesterol oxidase ChoL is a critical enzyme that catalyzes the conversion of diosgenin to 4-ene-3-keto steroids in Streptomyces virginiae IBL-14 (2010), Appl. Microbiol. Biotechnol., 85, 1831-1838.
[Fernandez de Las Heras 2011] Fernandez de Las Heras, L.; Mascaraque, V.; Garcia Fernandez, E.; Navarro-Llorens, J.M.; Perera, J.; Drzyzga, O. ChoG is the main inducible extracellular cholesterol oxidase of Rhodococcus sp. strain CECT3014 (2011), Microbiol. Res., 166, 403-418.
[Ghasemian 2009] Ghasemian, A.; Yazdi, M.; Sepehrizadeh, Z.; Yazdi, Z.; Zarrini, G. Overexpression, one-step purification, and characterization of a type II cholesterol oxidase from a local isolate Rhodococcus sp. PTCC 1633 (2009), World J. Microbiol. Biotechnol., 25, 773-779.
[Praveen 2011] Praveen, V.; Srivastava, A.; Tripathi, C.K. Purification and characterization of the enzyme cholesterol oxidase from a new isolate of Streptomyces sp. (2011), Appl. Biochem. Biotechnol., 165, 1414-1426.
[Lin 2010] Lin, Y.; Fu, J.; Song, X. Purification and characterization of an extracellular cholesterol oxidase from a Bordetella species (2010), Process Biochem., 45, 1563-1569.
[Niwas 2013] Niwas, R.; Singh, V.; Singh, R.; Tripathi, D.; Tripathi, C.K. Production, purification and characterization of cholesterol oxidase from a newly isolated Streptomyces sp. (2013), World J. Microbiol. Biotechnol., 29, 2077-2085.
[Kumari 2016] Kumari, L.; Kanwar, S.S. Purification and characterization of an extracellular cholesterol oxidase of Bacillus subtilis isolated from Tiger excreta (2016), Appl. Biochem. Biotechnol., 178, 353-367 .
[Yehia 2015] Yehia, H.M.; Hassanein, W.A.; Ibraheim, S.M. Purification and characterisation of the extracellular cholesterol oxidase enzyme from Enterococcus hirae (2015), BMC Microbiol., 15, 178 .
[Doukyu 2015] Doukyu, N.; Nihei, S. Cholesterol oxidase with high catalytic activity from Pseudomonas aeruginosa Screening, molecular genetic analysis, expression and characterization (2015), J. Biosci. Bioeng., 120, 24-30 .
[Kasabe 2015] Kasabe, P.J.; Mali, G.T.; Dandge, P.B. Assessment of alkaline cholesterol oxidase purified from Rhodococcus sp. PKPD-CL for its halo tolerance, detergent and organic solvent stability (2015), Protein Expr. Purif., 116, 30-41 .
[El-Naggar 2017] El-Naggar, N.E.; Deraz, S.F.; Soliman, H.M.; El-Deeb, N.M.; El-Shweihy, N.M. Purification, characterization and amino acid content of cholesterol oxidase produced by Streptomyces aegyptia NEAE 102 (2017), BMC Microbiol., 17, 76 .
[Hao 2019] Hao, M.; Fan, G.; Zhang, Y.; Xin, Y.; Zhang, L. Preparation and characterization of copper-Brevibacterium cholesterol oxidase hybrid nanoflowers (2019), Int. J. Biol. Macromol., 126, 539-548 .
[Devi 2020] Devi, S.; Sharma, B.; Kumar, R.; Singh Kanwar, S. Purification, characterization, and biological cytotoxic activity of the extracellular cholesterol oxidase produced by Castellaniella sp. COX (2020), J. Basic Microbiol., 60, 253-267 .
[Doukyu 2020] Doukyu, N.; Ishikawa, M. Cholesterol oxidase from Rhodococcus erythropolis with high specificity toward beta-cholestanol and pytosterols (2020), PLoS ONE, 15, e0241126 .
[Alapati 2020] Alapati, K.; Handanahal, S. Characterization of cholesterol oxidase from a marine Streptomyces sp. and its cytotoxicity (2020), Process Biochem., 89, 175-185 .
[Qin 2017b] Qin, H.M.; Zhu, Z.; Ma, Z.; Xu, P.; Guo, Q.; Li, S.; Wang, J.W.; Mao, S.; Liu, F.; Lu, F. Rational design of cholesterol oxidase for efficient bioresolution of cholestane skeleton substrates (2017), Sci. Rep., 7, 16375 .
[Srivastava 2018] Srivastava, A.; Singh, V.; Haque, S.; Pandey, S.; Mishra, M.; Jawed, A.; Shukla, P.K.; Singh, P.K.; Tripathi, C.K.M. Response surface methodology-genetic algorithm based medium optimization, purification, and characterization of cholesterol oxidase from Streptomyces rimosus (2018), Sci. Rep., 8, 10913 .